Flagellar basal-body rod protein FlgG (flgG, b1078, UniProt P0ABX5)

Organism: Escherichia coli K-12 MG1655
General function: bacterial-type flagellum-dependent cell motility

Gene Ontology:
Function: bacterial-type flagellum basal body, distal rod; bacterial-type flagellum organization; bacterial-type flagellum-dependent cell motility